Pathway figure: PI3K pathway in different breast cancer subtypes
Paper: Identification of collaborative driver pathways in breast cancer. Yang Liu, et al. BMC Genomics. 2014;15(1):605. PMC4111852, F3
Candidate Homo sapiens genes, from OCR of the figure and alias matching: TLR2, TLR4, PTEN

Caption: Gene ranking score distribution of PI3K pathway in different subtypes. The ranking scores of each gene (in log scale) in PI3K pathway are displayed as a red bar in the 3D plot using KEGG Color Pathway 3D, with the color intensity and bar height proportional to the gene’s ranking score. Genes with high ranking scores are labelled. (a) basal-like subtype. (b) HER+ subtype. (c) Luminal-A subtype. (d) Luminal-B subtype.
